Pathway figure: Systematic Review to Define the Multi-Faceted Role of Lysine Methyltransferase SETD7 in Cancer
Paper: A Systematic Review to Define the Multi-Faceted Role of Lysine Methyltransferase SETD7 in Cancer. Fátima Liliana Monteiro, et al. Cancers (Basel). 2022 Mar;14(6):1414. PMC8946661, F5
Automatic matches of the figure's words to Homo sapiens gene names (unchecked): SUV39H1, GLI3, GLI1, SHH, CCNA1, CCND1, SETD7, CCNE1, VEGFA, MMP2, TWIST1, TP73

Caption: SETD7 targets and their regulation of cancer-related processes in lung cancer. (a) Tumour suppressor—SETD7 can inhibit proliferation through downregulation of CCNA1 and CCND1 []. SETD7 can also inhibit angiogenesis and tumour growth through methylation of HIF-1α [], which can be demethylated by LSD1 to induce VEGFA []. SETD7 inhibits MMP2, TWIST1 and VEGFA and/or JAK/STA pathway [] to prevent migration. Under DNA damaging conditions, SETD7 methylates SUV39H1 inhibiting its methyltransferase activity, which results in genome instability and consequent apoptosis of LCa cells []. (b) Tumour promoter—SETD7 methylates GLI3 to improve its stability and DNA binding to the promoter regions of its downstream target GLI1 which positively regulates the activation of SHH signalling in LCa promoting tumour growth and metastasis []. The long non-coding RNA LINC01194 acts as a tumour promoter in lung adenocarcinomas by positively modulating SETD7 expression []. Under DNA damaging conditions, SETD7 directly methylates E2F-1 preventing E2F-1 stabilisation by acetylation to promote apoptosis mediated by TP73 []. SETD7 downregulates E2F-1 activity, thus preventing TP73-mediated apoptosis; moreover, SETD7 co-activates E2F-1-dependent transcription of CCNE1 [].
